Text mining of the figure suggests these Homo sapiens genes: MTOR, PTEN, PDK1, TSC2, TSC1, RHEB

Caption: Regulation of mTOR has many inputs. The PI3K input involves the generation of PIP3 from PIP2, which recruits and activates phosphoinositide-dependent kinase 1 (PDK1), which then phosphorylates Akt at Thr308. Subsequently, Akt phosphorylates and suppresses the GAP activity of the tuberous sclerosis complex (TSC) consisting of TSC1 and TSC2 (TSC1/2). Suppression of TSC1/2 results in elevated activation of the GTPase Rheb, which leads to a complex activation of mTORC1 via the activation of PLD1 and suppression of FKBP38 whereby elevated PLD activity generates the PA necessary for the formation of mTORC1 complex, and FKBP38 dissociates from mTORC1(). This pathway is also impacted by AMPK, which in combination with the tumor suppressor LKB1 activates TSC1/2, which suppresses Rheb and thus mTOR – under conditions where ATP levels are low and AMP levels are high. Akt is also phosphorylated by mTORC2 at Ser473 in response to insulin and insulin-like growth factor 1 (IGF1), in a PLD-dependent manner. Phosphorylation at this site has been correlated with altered substrate specificity and kinase activity for Akt. Insulin also increases the level of glucose transporters and increased uptake of glucose (). A common theme in this complex signaling network leading to mTORC1 activation is that it is highly sensitive to the presence of glucose and amino acids – nutrients needed for cell growth.
Paper: Phosphatidic Acid and Lipid Sensing by mTOR. David A. Foster. Trends Endocrinol Metab. ;24(6):272-278. PMC3669661, F1
Pathway figure: Phosphatidic Acid and Lipid Sensing by mTOR
